Compound: 2,6-Diamino-4-nitrotoluene
KEGG compound C16397

## Properties
* Formula: C7H9N3O2
* Exact mass: 167.0695
* Mol weight: 167.17

## Reactions
* 2,6-Diamino-4-nitrotoluene <=> 2,4,6-Triaminotoluene (R08030)
* 2-Amino-4,6-dinitrotoluene + 3 NADH + 3 H+ <=> 2,6-Diamino-4-nitrotoluene + 3 NAD+ + 2 H2O (R08044, EC 1.7.1.-)

## Pathways
* Nitrotoluene degradation (map00633)
* Microbial metabolism in diverse environments (map01120)

## Cross-references
* CAS: 59229-75-3
* PubChem: 47205695
* ChEBI: 19389
* J-GLOBAL: J90.032J
